Mitochondrial impairment and repair in the pathogenesis of systemic lupus erythematosus
Mitochondrial impairment and repair in the pathogenesis of systemic lupus erythematosus. Like Zhao, et al. Front Immunol. 2022;13:929520. PMC9358979, F3

Aberrant mitophagy and redox disturbance cause multiple organs damage in SLE. SLE is a heterogeneous systemic autoimmune disease, affected multiple organs, such as kidney, nerves, gut and hematologic (non-immune cells). (A) Brain-Gut axis is novel therapeutic strategy on modulation of mitochondrial dyshomeostasis by neutralizing excessive ROS in microglial cells in neuropsychiatric SLE (NPSLE). (B) Extracellular mitochondria (specifically platelets mitochondria and erythrocytes) serve as an immunogenic DNA, activated the cGAS–STING pathway, consequently trigger IFN-α production through binding to FcγRIIA in SLE. (C) The microbiota metabolites can directly interfere with the mitochondrial redox status in the host cells. Microbiota metabolites, such as hydrogen sulfide (H2S), short-chain fatty acids (SCFAs), and tryptophan, play an essential role in regulation of intestinal epithelial cells (IEC) integrity in SLE. (D) Impaired mitochondrial degradation in glomerular and tubular cells causes proteinuria and renal failure in LN. Iron loss-induced mitophagy is associated with the mitochondrial ferritin by nuclear receptor coactivator 4(NCOA4). Iron-induced injury of glomerular and tubular cells has been attributed to excessive mROS production, which contributes to drive NLRP3 inflammasome activation in SLE podocytes. Ubiquitin-proteasome system (UPS), Five respiratory complexes (complexes I–V), tricarboxylic acid (TCA) cycle.
